Organism: Homo sapiens

Regulation collected from pathway and interaction resources:
- BMPR2 (Bone morphogenetic protein receptor type-2) acts on [this gene product] [HPRD, PhosphoPoint; PMID 15188402]

Intercellular roles and location: ecm, intracellular

Target: PMPCA
Identifier: Q10713
Protein name: Mitochondrial-processing peptidase subunit alpha